# Linoleate + Oxygen + NADPH + H+ <=> 12(13)-EpOME + NADP+ + H2O
KEGG reaction R07056

## Equation
Linoleate + Oxygen + NADPH + H+ <=> 12(13)-EpOME + NADP+ + H2O

## Compounds
* H2O (C00001, H2O)
* NADPH (C00005, C21H30N7O17P3)
* NADP+ (C00006, C21H29N7O17P3)
* Oxygen (C00007, O2)
* H+ (C00080, H)
* Linoleate (C01595, C18H32O2)
* 12(13)-EpOME (C14826, C18H32O3)

## Substrate-product pairs
* NADPH / NADP+ (RC00001)
* Linoleate / 12(13)-EpOME (RC01711)

## Pathways
* Linoleic acid metabolism (map00591)
* Metabolic pathways (map01100)

## Enzymes
* unspecific monooxygenase (EC 1.14.14.1)
* (EC 1.14.14.-)

## Orthologs
* cytochrome P450 family 1 subfamily A2 (CYP1A2, K07409): human CYP1A2
* cytochrome P450 family 2 subfamily C (CYP2C, K07413): human CYP2C19, CYP2C8, CYP2C9, CYP2C18
* cytochrome P450 family 2 subfamily E1 (CYP2E1, K07415): human CYP2E1
* cytochrome P450 family 2 subfamily J (CYP2J, K07418): human CYP2J2
* cytochrome P450 family 3 subfamily A (CYP3A, K07424): human CYP3A7, CYP3A4, CYP3A5, CYP3A43
* cytochrome P450 family 3 subfamily A4 (CYP3A4, K17689): human CYP3A4
* cytochrome P450 family 2 subfamily C8 (CYP2C8, K17718): human CYP2C8
* cytochrome P450 family 2 subfamily C9 (CYP2C9, K17719): human CYP2C9
* cytochrome P450 family 2 subfamily C19 (CYP2C19, K17721): human CYP2C19

## Comment
* CYP1A2, CYP2C2/8/9/19, CYP2J2/3/5/9, CYP2E1, CYP3A4
